Proposed SA metabolic pathways enriched with the newly discovered S3H in Arabidopsis
Salicylic acid 3-hydroxylase regulates Arabidopsis leaf longevity by mediating salicylic acid catabolism. Kewei Zhang, et al. Proc Natl Acad Sci U S A. 2013 Sep 3;110(36):14807-14812. PMC3767541, F5

Proposed SA metabolic pathways enriched with the newly discovered S3H in Arabidopsis. The SA 3-hydroxylase (S3H) indicated in bold reported here is induced by accumulating SA (indicated by a black arrow) and it catalyzes the SA to form 2,3-DHBA that will be subsequently conjugated by sugars by unknown enzymes to produce the storage form 2,3-DHBA sugar conjugates. The SA may also be converted to 2,5-DHBA (by an unknown enzyme) that is then converted to its sugar conjugates. In addition, SA can be catalyzed to produce its storage form salicylic sugar conjugates by enzymes UGT74F1 and UGT74F2. The methytransferase BSMT1 is responsible for the production of the functional form methylsalicylic acid from SA and methylesterases 1, 2, 4, 7, and 9 are responsible for the reverse reaction from methylsalicylic acid to SA. Anabolically, two routes including the IC pathway and PAL pathway have been implicated in SA synthesis. In Arabidopsis the ICS pathway plays the main role and the PAL pathway plays a minor role, either directly or indirectly, in the production of SA. The ICS1 and ICS2 are responsible for converting chorismate to isochorismate. The enzyme from isochorimate to SA is yet to be discovered.
